Relations of Homo sapiens ESR2 in Comparative Toxicogenomics Database, through Pathway Commons (part 2 of 2)
This database curates links between chemicals and genes. Its gene-to-gene pairs are inferred by rule, often only because both genes are linked to the same chemical, so the cited papers may not show a direct effect.

ESR2 has its state changed by CYP1A1 [PMID 8650195, 9492041, 10619402, 10964929, 11014220, 11258963 and 63 more]; CYP1A2 [PMID 9751507, 10964929, 11368622, 11502892, 11518614, 11861976 and 18 more]; CYP1B1 [PMID 9168260, 9751507, 10964929, 11368622, 11502892, 11518614 and 28 more]; CYP27A1 [PMID 8078928, 8443234, 8496670, 9215552, 9660774, 11408283 and 11 more]; CYP2A13 [PMID 22989670, 27137136]; CYP2A6 [PMID 16243959, 22989670, 27137136]; CYP2B6 [PMID 12495555, 16243959, 17713618, 18824010, 22989670, 23524664 and 2 more]; CYP2C19 [PMID 8650195, 9492041, 9714305, 10619402, 10964929, 11014220 and 63 more]; CYP2C8 [PMID 16243959, 22989670]; CYP2C9 [PMID 15840436, 16243959, 22989670, 23545481]; CYP2D6 [PMID 16243959, 22989670]; CYP2E1 [PMID 12495555, 16243959, 18824010, 22989670]; CYP3A4 [PMID 11518614, 12224631, 15041288, 15840436, 16243959, 16938840 and 8 more]; CYP3A5 [PMID 12495555, 16243959, 18824010, 22989670]; CYP3A7 [PMID 11518614, 15985487, 16243959, 19913605, 22989670, 33049310]; CYP46A1 [PMID 14640697, 17873880, 19286353]; DIO1 [PMID 16131326, 16935842, 17105838, 21565810, 23397585, 33049310]; DIO2 [PMID 23397585, 26004626, 33049310]; DIO3 [PMID 23397585, 33049310]; ESR1 [PMID 8650195, 9492041, 10619402, 10964929, 11014220, 11258963 and 60 more]; ESRRA [PMID 8650195, 9492041, 10619402, 10964929, 11014220, 11258963 and 60 more]; F2 [PMID 19913605, 22207716]; F2R [PMID 19913605, 22207716]; F2RL3 [PMID 19913605, 22207716]; FGF8 [PMID 8650195, 9492041, 10619402, 10964929, 11014220, 11258963 and 59 more].
ESR2 has its state changed by FGF9 [PMID 8650195, 9492041, 10619402, 10964929, 11014220, 11258963 and 61 more]; FLG [PMID 11193391, 20132880, 23567241, 24380925, 28525834, 33049310]; FSHB [PMID 7655650, 8263139, 8650195, 9492041, 10619402, 10964929 and 90 more]; GDF9 [PMID 8650195, 9492041, 10619402, 10964929, 11014220, 11258963 and 60 more]; GNRH1 [PMID 19261682, 19913605]; GSTA1 [PMID 19913605, 23650189, 33049310]; GSTA3 [PMID 18426392, 19913605, 23650189, 33049310]; HSD17B1 [PMID 8650195, 9492041, 10619402, 10964929, 11014220, 11258963 and 63 more]; HSD17B12 [PMID 8650195, 9492041, 10619402, 10964929, 11014220, 11258963 and 62 more]; HSD17B2 [PMID 8650195, 9492041, 10619402, 10964929, 11014220, 11258963 and 63 more]; HSD17B3 [PMID 17071532, 17158782, 19913605, 31836225]; HSD17B4 [PMID 8650195, 9492041, 10619402, 10964929, 11014220, 11258963 and 62 more]; HSD17B7 [PMID 8650195, 9492041, 10619402, 10964929, 11014220, 11258963 and 61 more]; HSD3B1 [PMID 16054388, 19913605, 31836225, 33049310]; IGF1 [PMID 8650195, 9492041, 10619402, 10964929, 11014220, 11258963 and 68 more]; IGF2 [PMID 8650195, 9492041, 10619402, 10964929, 11014220, 11258963 and 61 more]; IL6 [PMID 11518614, 19913605, 33049310]; LEP [PMID 15993745, 19849856, 19913605, 24631339]; LEPR [PMID 19849856, 19913605]; LHB [PMID 2667955, 6430271, 7589908, 8263139, 8650195, 9492041 and 81 more]; MTNR1B [PMID 19913605, 20207350, 31836225]; NAMPT [PMID 8650195, 9492041, 10619402, 10964929, 11014220, 11258963 and 60 more]; NOG [PMID 19913605, 20639315]; NR5A1 [PMID 19913605, 20045459]; PAEP [PMID 15852231, 19913605].
ESR2 has its state changed by PAPPA [PMID 19913605, 20130263]; POMC [PMID 19489000, 19913605, 21332028]; PRL [PMID 956353, 2943108, 8650195, 8977754, 9334596, 9492041 and 64 more]; RAD50 [PMID 19913605, 21520325]; SLC22A1 [PMID 9751507, 11502892, 12224631, 14706564, 15182386, 15937998 and 2 more]; SLC22A11 [PMID 20639259, 33049310]; SLC22A12 [PMID 20639259, 33049310]; SLC22A4 [PMID 25752796, 37453608]; SLC22A5 [PMID 25752796, 37453608]; SLC22A6 [PMID 9751507, 10964929, 11368622, 11502892, 11518614, 11861976 and 15 more]; SLC22A8 [PMID 9751507, 12224631, 15084758, 15993745, 16076101, 16506809 and 5 more]; SLC29A4 [PMID 25752796, 37453608]; SLC9A1 [PMID 25752796]; SLCO1A2 [PMID 9751507, 11502892, 12224631, 14706564, 15182386, 15937998 and 2 more]; SLCO1B1 [PMID 9751507, 11502892, 12224631, 14706564, 15182386, 15937998 and 2 more]; SLCO1B3 [PMID 9751507, 11502892, 12224631, 14706564, 15182386, 15937998 and 2 more]; SLCO2A1 [PMID 9751507, 11502892, 12224631, 14706564, 15182386, 15937998 and 2 more]; SLCO2B1 [PMID 9751507, 11502892, 12224631, 14706564, 15182386, 15937998 and 2 more]; SLCO5A1 [PMID 9751507, 11502892, 12224631, 14706564, 15182386, 15937998 and 2 more]; SMAD2 [PMID 19913605]; SMAD3 [PMID 19913605]; STAR [PMID 12368294, 15863358, 17872378, 17873880]; STS [PMID 11518614, 15994348, 16054388, 19913605, 33049310]; SULT1E1 [PMID 8650195, 9492041, 10619402, 10964929, 11014220, 11258963 and 59 more]; TBX19 [PMID 8650195, 9751507, 11518614, 12547825, 16390921, 16728493 and 2 more].
ESR2 has its state changed by TGFB1 [PMID 8650195, 9492041, 10619402, 10964929, 11014220, 11258963 and 61 more]; TNF [PMID 8650195, 9492041, 10619402, 10964929, 11014220, 11258963 and 63 more]; UGT2B15 [PMID 11193391, 20132880, 23567241, 33113465]; VIP [PMID 19913605, 19926922].
ESR2 is affected by (-)-epigallocatechin 3-gallate [PMID 20706672]; (24S)-24-hydroxycholesterol [PMID 17873880]; (3-phenoxyphenyl)methanol; (S)-naringenin [PMID 9751507, 16118406, 16566672, 17716812, 30153467, 36235125]; 1,1,1-Trichloro-2-(o-chlorophenyl)-2-(p-chlorophenyl)ethane [PMID 9860891, 15064155, 18700809, 26812056, 28263910]; 1,1,1-trichloro-2,2-bis(4-hydroxyphenyl)ethane [PMID 11509743, 11861976, 21252393, 24994688, 34499926]; 1,2,5,6,9,10-hexabromocyclododecane [PMID 19027819, 29177809]; 1-Hydroxypyrene [PMID 22989670]; 1-naphthol [PMID 22989670]; 10H-phenothiazine; 16-Ketoestrone; 17alpha-ethynylestradiol [PMID 10633228, 12387416, 16938840]; 17alpha-hydroxyprogesterone; 17beta-estradiol [PMID 9860891, 10964929, 11335189, 11509743, 11583108, 11875334 and 133 more]; 17beta-hydroxy-5alpha-androstan-3-one [PMID 15171712, 18007998]; 1H-pyrazole; 2,2',4,4',5,5'-hexachlorobiphenyl [PMID 23146750]; 2,2',4,4'-Tetrabromodiphenyl ether [PMID 26988655]; 2,2'-Bisphenol F; 2,2'-Dihydroxy-4-methoxybenzophenone; 2,2,2-trichloroethanol; 2,3,7,8-tetrachlorodibenzodioxine [PMID 15207704]; 2,3-bis(4-hydroxyphenyl)propionitrile [PMID 17935960, 20623183, 23857583, 25106122, 28717100, 30017638]; 2,4,5-trichlorophenol; 2,4,6-Trimethylbenzaldehyde.
ESR2 is affected by 2,4-Dihydroxybenzophenone [PMID 18973785]; 2,4-dibromophenyl 2,4,6-tribromophenyl ether [PMID 19672399]; 2,4-dichlorophenol; 2,6-dichloro-4-nitroaniline; 2,6-diisopropylnaphthalene; 2,6-dimethylnaphthalene; 2-benzyl-4-chlorophenol; 2-hydroxy-17beta-estradiol [PMID 23685341]; 2-hydroxyestrone; 2-tert-Butylphenol; 2-tert-butylhydroquinone; 22-Hydroxycholesterol [PMID 17873880]; 25-hydroxycholesterol [PMID 17873880]; 27-Hydroxycholesterol [PMID 17873880]; 3,3',5-triiodo-L-thyronine; 3,3'-Dimethylbenzidine; 3,3'-diindolylmethane [PMID 20160136, 27092574]; 3,6-diamino-10-methylacridinium chloride [PMID 30818834]; 3-Methyl-4-(2,6,6-trimethyl-2-cyclohexen-1-yl)-3-buten-2-one; 3-isobutyl-1-methyl-7H-xanthine [PMID 33836827]; 4'-epidoxorubicin; 4,4'-sulfonyldiphenol [PMID 22507746, 23714657, 28352085, 28938450, 30196065, 30582956 and 5 more]; 4,4'-thiodiphenol; 4-Hydroxybenzophenone; 4-chloro-3,5-dimethylphenol.
ESR2 is affected by 4-ethylphenol; 4-hydroxy-17beta-estradiol [PMID 23685341]; 4-nitrotoluene; 4-nonylphenol; 4-octylphenol; 4-tert-butylphenol; 4-tert-octylphenol [PMID 10964929, 12737316, 17258427]; 5-aza-2'-deoxycytidine [PMID 17625110, 18092350, 19027819, 19331143]; 6-oxocampestanol [PMID 32001316]; 7,12-dimethyltetraphene; 8-Br-cAMP [PMID 22079614]; 9,9-bis(4-hydroxyphenyl)fluorene [PMID 28248286]; 9-cis-retinoic acid [PMID 19340624]; 9-phenanthrol [PMID 22989670]; Aluminum [PMID 31945389]; Arsenic [PMID 24964631]; Arsenic Trioxide [PMID 25913414]; Benzyl parahydroxybenzoate; Benzyl salicylate [PMID 19338011]; Bisphenol B [PMID 30582956, 30951782, 31195007, 34499926]; Bromophos-ethyl [PMID 15064155]; Butylbenzyl phthalate [PMID 11403899, 28571686, 31016752]; Butylparaben [PMID 25128701, 26888303]; CGP 52608 [PMID 28238834]; DDD [PMID 15064155].
ESR2 is affected by DDE [PMID 15064155]; DDT [PMID 9860891, 15064155, 26139245, 26812056]; Decamethylcyclopentasiloxane; Di-n-hexyl phthalate [PMID 28571686]; Di-n-octyl phthalate [PMID 28571686]; Dichlofenthion [PMID 15064155]; Dicyclohexyl phthalate [PMID 28571686, 28717100]; EPN [PMID 15064155]; Ethyl cinnamate; Glucose [PMID 16621514]; Glyphosate [PMID 19539684, 23756170, 27463640, 35457321]; Heptachlor epoxide [PMID 15064155]; Heptyl p-hydroxybenzoate; Icaritin [PMID 22613215]; Isobutylparaben; Isopropylparaben; M1; M2; MK 571; Mercury [PMID 16823088]; Methyl palmitate; Mitotane [PMID 26139245]; N(alpha)-methyl-L-tryptophan [PMID 31054353]; N,N-diethyl-m-toluamide [PMID 27091632]; N-acetyl-L-cysteine [PMID 18829485].
ESR2 is affected by N-benzyloxycarbonyl-L-leucyl-L-leucyl-L-leucinal [PMID 14702340, 15207704]; N-butylbenzenesulfonamide; N-methyl-4-phenylpyridinium [PMID 31381935]; Nonylphenol [PMID 14754635, 16756374]; O-Desmethylangolensin; Osajin [PMID 20706672]; Oxadiazon; Pomiferin [PMID 20706672]; Resveratrol [PMID 11507064, 15149879, 16118406, 17675339, 17935960, 24299158 and 2 more]; Rhapontigenin [PMID 17692514, 17935960]; Rosavin [PMID 20706672]; Rosiglitazone; SB 203580 [PMID 21732360]; Testosterone propionate; Tetrachlorobisphenol A [PMID 21561829]; Triphenylethylene; Urolithin A; Vincristine [PMID 35263089]; Vitamin D metabolite [PMID 33836827]; acetochlor; acetophenone; acrylamide [PMID 32763439]; adenosine [PMID 29360751]; afimoxifene [PMID 9751507, 15103026, 15721411, 28248286, 28704378]; aldrin.
ESR2 is affected by all-trans-phytoene [PMID 17051425]; all-trans-phytofluene [PMID 17051425]; all-trans-retinoic acid [PMID 31945389]; alpha-Zearalanol; alpha-hexachlorocyclohexane [PMID 15064155]; androst-4-ene-3,17-dione; androstane-3,17-diol; apigenin [PMID 9751507, 16118406, 16860978, 17132221]; arsenite(3-) [PMID 23974009, 31646340]; atrazine [PMID 18585445, 34600026]; azadirachtin A; bazedoxifene; benzo[a]pyrene [PMID 27901495]; benzophenone; benzyl benzoate [PMID 19338011]; beta-carotene [PMID 17051425]; beta-hexachlorocyclohexane [PMID 15064155]; bexarotene; bicalutamide [PMID 29383186]; bifenthrin; biochanin A [PMID 16566672]; biphenyl-2-ol [PMID 12737316]; biphenyl-4-ol [PMID 12737316]; bis(2-ethylhexyl) phthalate [PMID 28571686, 35263089]; bisphenol A [PMID 9751507, 10964929, 11108262, 11258963, 11403899, 12402979 and 112 more].
ESR2 is affected by bisphenol F [PMID 18973785, 30196065, 30582956, 31195007, 31388671, 34831106]; bortezomib [PMID 25913414, 30818834]; brassinolide [PMID 20833159]; butanal [PMID 26079696]; butylated hydroxyanisole [PMID 12822488, 16756374]; butylbenzene; butyric acid [PMID 15103026]; cadmium atom [PMID 16635015, 31646340]; cadmium dichloride [PMID 30682495]; camptothecin; carbaryl [PMID 27829164]; carfilzomib [PMID 30818834]; cedrol; chlordecone [PMID 9751507]; chloropropylate [PMID 15064155]; chlorpyrifos [PMID 35457321]; chlorpyrifos-methyl; chrysin; cisplatin [PMID 23956100]; citral [PMID 12495555]; clionasterol; clomiphene; colforsin daropate hydrochloride [PMID 31278978]; coumaphos; coumestrol [PMID 9751507, 16118406, 16566672].
ESR2 is affected by cyanazine; cycloheximide [PMID 15207704]; cyclophosphamide [PMID 16322899]; cyhalothrin [PMID 18419197]; cypermethrin; cyproterone acetate; daidzein [PMID 11403899, 16033089, 16118406, 16566672, 17266178, 18937077 and 9 more]; dehydroepiandrosterone; delta-hexachlorocyclohexane [PMID 15064155]; dexamethasone [PMID 32976960, 33836827]; diarylheptanoid [PMID 19654927]; dibutyl phthalate [PMID 28571686]; dicofol [PMID 15064155]; dieldrin [PMID 15261991]; diethyl phthalate; diethylstilbestrol [PMID 8650195, 9751507, 10964929, 15236964, 16938840, 19161236 and 3 more]; digitoxin; diheptyl phthalate; diisobutyl phthalate [PMID 28571686]; diniconazole; dioscin [PMID 24742230]; dipentyl phthalate [PMID 28571686]; diphenylmethanol; dipropyl phthalate; disodium selenite [PMID 16928829].
ESR2 is affected by diuron; dodecylamine; doxorubicin [PMID 16322899, 16900372, 23956100]; dronedarone; emetine; emodin [PMID 19161236]; endosulfan [PMID 9860891, 15064155, 15261991, 26139245]; endrin [PMID 26139245]; enilconazole; enzacamene [PMID 12765243]; equilin; equol [PMID 16118406, 23857583]; estriol [PMID 8650195, 9751507]; estrone; ethion [PMID 15064155]; ethyl myristate; ethylparaben; eugenol [PMID 12495555]; fenamiphos; fenarimol [PMID 15064155, 15261991, 21722721, 26812056]; fenbuconazole; fenhexamid [PMID 23436777, 26812056]; fenitrothion; fenpyroximate [PMID 30818834]; fenthion.
ESR2 is affected by fentin chloride; fenvalerate; finasteride; fingolimod hydrochloride [PMID 29654831]; fipronil [PMID 27091632]; flavone; fludioxonil [PMID 23052036, 23436777, 26812056]; flumethrin [PMID 34142587]; fluoranthene; fluorotelomer alcohol [PMID 17603182]; fluoxastrobin [PMID 30818834]; flutamide [PMID 11509743, 16003321, 21128595]; formononetin; fulvestrant [PMID 14742696, 15103026, 15130599, 15171712, 15950373, 16202921 and 23 more]; galaxolide; gefitinib [PMID 20005069, 29383186]; genistein [PMID 9751507, 10964929, 11368622, 11403899, 15968319, 16033089 and 26 more]; geraniol [PMID 12495555]; heptachlor [PMID 15064155, 26139245]; herbicide [PMID 19539684]; hexachlorobenzene [PMID 35181438]; hexachlorocyclohexane [PMID 15064155, 26139245]; hexestrol; hydroquinone O-beta-D-glucopyranoside [PMID 29360751]; imidacloprid [PMID 35457321].
ESR2 is affected by ipriflavone; iprodione; irilone [PMID 23982890]; isorhamnetin; kaempferol [PMID 9751507, 16118406, 18937077]; kresoxim-methyl [PMID 30818834]; lactone [PMID 14702340]; leptophos [PMID 15064155]; linuron; liquiritigenin [PMID 25106122]; luteolin [PMID 16860978]; luteolin 7-O-beta-D-glucoside [PMID 31381935]; lycopene [PMID 17051425]; mancozeb [PMID 33396126]; mestranol; metconazole; methiocarb [PMID 15064155, 15130599]; methoxyacetic acid [PMID 15103026, 18486176]; methoxychlor [PMID 9751507, 11861976, 26139245]; methyl laurate; methylmercury compound; methylparaben [PMID 25128701, 29846718]; methyltestosterone; metolachlor; mifepristone.
ESR2 is affected by mono(2-ethylhexyl) phthalate; monobenzyl phthalate [PMID 28571686]; mycophenolic acid; n-propyl gallate [PMID 16756374]; napropamide; nebivolol [PMID 19330906]; norethisterone; norethisterone acetate; nuarimol; octocrylene; oryzalin; oxime; oxybenzone; p-tert-Amylphenol; p-tolualdehyde; paclitaxel [PMID 19340624, 23956100]; parathion-methyl; pendimethalin [PMID 15064155]; perfluorooctane-1-sulfonic acid [PMID 29601859]; perfluorooctanoic acid [PMID 29601859, 29846718]; permethrin; phenanthrene; phenothrin [PMID 15118252]; phloretin; phorbol 13-acetate 12-myristate [PMID 10633228, 20559769].
ESR2 is affected by phthalic acid [PMID 14702340]; phytoestrogen [PMID 16033089, 16566672]; picoxystrobin [PMID 30818834]; polybromobiphenyl [PMID 19672399]; polychlorobiphenyl [PMID 12377985]; prallethrin; prochloraz [PMID 15130599, 15261991, 24992288]; procymidone; progesterone [PMID 17683929]; propamocarb [PMID 26812056]; propargite; propiconazole; propylparaben [PMID 25128701]; propyzamide; prothiofos [PMID 15064155]; puerarin [PMID 18937077, 20706672, 22919047]; pyrazoles; pyrene; pyridaben [PMID 30818834]; quercetin [PMID 15182386, 16118406, 18955141, 22613215, 24299158, 32530119 and 1 more]; quinalphos [PMID 15064155]; raloxifene hydrochloride [PMID 17654759, 17872375, 17962382, 20160136, 22476901, 36513145]; rifapentine; rigosertib [PMID 22351695]; rotenone [PMID 30818834].
ESR2 is affected by royal jelly [PMID 15946813]; rubitecan; salicylates; silibinin [PMID 16076518]; sodium arsenite [PMID 25728338, 29319823, 30684567]; sodium hypochlorite [PMID 14723943]; sophoraflavanone B [PMID 17716812]; staurosporine; tamoxifen [PMID 8650195, 12377985, 16202921, 16739346, 19095770, 19279558 and 11 more]; teniposide; testosterone; tetrachlorvinphos; tetradifon [PMID 26139245]; tetralin [PMID 15737489]; tibolone [PMID 16720731]; tolclofos-methyl [PMID 15064155]; topotecan [PMID 30818834]; toremifene; toxaphene; trichostatin A [PMID 15103026, 18092350, 19331143, 22476901]; triclosan [PMID 17992702]; trifloxystrobin [PMID 30818834]; trifluralin; trifluridine [PMID 30818834]; triphenyl phosphate [PMID 26778350].
ESR2 is affected by triticonazole; undecan-2-one; valinomycin; valproic acid [PMID 15103026, 23892311]; vinclozolin; zearalenone [PMID 28807876].
ESR2 is in a complex with CCND1; EGFR; ESR1; EZH2; FOS; HOTAIR; HOXA10; IGF1; JUN; KRT19; NCOA1 [PMID 11867769]; NCOA2; NKD1; PTGS2; PTPRO; RORA; SRA1; TET2; TMEM121B; WDR5.